Reaction catalysed:
- [(R)-3-hydroxyalkanoate](n) + a (3R)-3-hydroxyacyl-CoA = [(R)-3-hydroxyalkanoate](n+1) + CoA
Rhea reactions: (3R)-3-hydroxybutanoyl-CoA + [(3R)-hydroxybutanoate](n) = [(3R)-hydroxybutanoate](n+1) + CoA (RHEA:15405); [(R)-3-hydroxyalkanoate](n) + a (3R)-3-hydroxyacyl-CoA = [(R)-3-hydroxyalkanoate](n+1) + CoA (RHEA:66924)

This is EC 2.3.1.304, poly[(R)-3-hydroxyalkanoate] polymerase.
Other names: PHA synthase
Class: Transferases (EC 2.-.-.-) > Acyltransferases (EC 2.3.-.-) > Transferring groups other than amino-acyl groups (EC 2.3.1.-)
Comments:
- This is the key enzyme in the biosynthesis of polyhydroxyalkanoates (PHA), linear polyesters produced by bacteria as a means of carbon and energy storage.
- The enzyme catalyzes the stereoselective, covalent linkage of (3R)-3-hydroxyacyl-CoA thioesters in a transesterification reaction with concomitant release of coenzyme A.
- The growing polymer is attached to a conserved active site L-cysteine residue.
- Three types of PHA synthases have been proposed based on their substrate specificity and enzyme structure.
- Type I and type III synthases preferentially polymerize short chain hydroxyalkanoate monomers containing 3-5 carbon atoms.
- The difference between these two types is that type I synthases are composed of only a single subunit (PhaC), whereas type III synthases are composed of two different subunits, PhaC and PhaE. Type II synthases are also composed of a single subunit (PhaC), but preferentially polymerize monomers containing more than 5 carbon atoms.
